Text mining of the figure suggests these Homo sapiens genes: GRHPR, GDE1, SPX, XPR1

Caption: The INPHORS (intracellular phosphate reception and signaling) pathway for inorganic phosphate (Pi) homeostasis in the cytosol, based on known components from Saccharomyces cerevisiae. Pi can be imported into the cytosol by high-affinity (Pho89/84) and low-affinity importers (Pho87/90) and by a Pi-permeable vacuolar channel (Pho91). It can be exported from the cytosol by secretion into the extracellular space (Syg1) or by conversion into polyphosphate (polyP) and transferred into the acidocalcisome-like vacuole (VTC). Inside this organelle, polyphosphatases can reconvert polyP into Pi to make it available for export into the cytosol. A Pi-regulated kinase (Pho80/85/81) phosphorylates transcription factors (Pho4/2) for the transcriptional phosphate starvation response. A sensor for cytosolic Pi might regulate the levels of inositol pyrophosphates (InsPPs; e.g., 5-InsP7), which then act on SPX domains. These should, when bound to InsPPs, inactivate proteins importing Pi and activate proteins exporting Pi from the cytosol.
Paper: Phosphate Homeostasis − A Vital Metabolic Equilibrium Maintained Through the INPHORS Signaling Pathway. Sisley Austin, et al. Front Microbiol. 2020;11:1367. PMC7381174, F2
Pathway figure: INPHORS (intracellular phosphate reception and signaling) pathway for inorganic phosphate (Pi) homeostasis in the cytosol, based on known components from Saccharomyces cerevisiae
